B cells mediate MS pathology through antibody-dependent and antibody-independent mechanisms
The role of B cells in multiple sclerosis: current and future therapies. Austin Negron, et al. Cell Immunol. ;339:10-23. PMC6540809, F1

(a) Myelin-reactive antibodies secreted by autoreactive plasmablasts and plasma cells mediate destruction of the myelin sheath by binding C1q and activating the classical complement pathway or initiating FcγRIIIa-mediated antibody-dependent cell-mediated cytotoxicity by NK cells. b) B cells expressing a myelin-reactive BCR are capable of processing myelin protein and presenting myelin peptide to autoreactive CD4+ T cells, resulting in their activation and proliferation. (c, d) B cells are able to foster an environment conducive to autoimmunity by (c) secreting higher amounts of pro-inflammatory cytokines such as IL-6 and GM-CSF compared with regulatory cytokines such as IL-10 and TGF-b and (d) by secreting cytokines/chemokines including CXCL13 and BAFF which promote the differentiation of FDCs and establishment of TLOs, which facilitate the activation and expansion of autoreactive B and T cells. N= Neuron, PB= Plasmablast, PC= Plasma cell, FDC= Follicular dendritic cell, TLO= Tertiary lymphoid organ.

Candidate Homo sapiens genes, from OCR of the figure and alias matching: PC, CXCL13, LTB, LTA, CD4
